Influenza A
KEGG reference pathway map05164
Class: Human Diseases > Infectious disease: viral

Influenza is a contagious respiratory disease caused by influenza virus infection. Influenza A virus is responsible for both annual seasonal epidemics and periodic worldwide pandemics. Novel strains that cause pandemics arise from avian influenza virus by genetic reassortment among influenza viruses and two surface glycoproteins HA and NA form the basis of serologically distinct virus types. The innate immune system recognizes invaded virus through multiple mechanisms. Viral non-structural NS1 protein is a multifunctional virulence factor that interfere IFN-mediated antiviral response. It inhibits IFN production by blocking activation of transcription factors such as NF-kappa B and IRF3. NS1 further inhibits the activation of IFN-induced antiviral genes. PB1-F2 protein is another virulence factor that induce apoptosis of infected cells, which results in life-threatening bronchiolitis.

## Interactions and regulation
- NS1 inhibits OAS.
- NP inhibits DNAJB1.
- DNAJB1 inhibits DNAJC3.
- DNAJC3 inhibits EIF2AK2.
- EIF2AK2 phosphorylates EIF2S1.
- NS1 inhibits EIF2AK2 and TRIM25.
- NS1 indirectly inhibits RIGI and IFIH1.
- RIGI activates MAVS.
- MAVS indirectly activates IKBKA/IKBKB/IKBKG.
- MAVS activates TRAF3.
- IKBKA/IKBKB/IKBKG phosphorylates NFKBIB/NFKBIA.
- NFKBIB/NFKBIA dissociates from NFKB1/RELA.
- NFKB1/RELA induces expression of IL1A/IL1B, IL6, IL12A/IL12B, TNF, IL8, CCL2, CCL5, CXCL10, ICAM1, IFNA and IFNB.
- TRAF3 activates the complex of TBK1 + IKBKE.
- The complex of TBK1 + IKBKE activates IRF3 by phosphorylation.
- IRF3 induces expression of IFNA and IFNB.
- TRIM25 activates RIGI by ubiquitination.
- IFIH1 activates MAVS.
- TLR4 activates TRIF.
- TRIF indirectly activates IKBKA/IKBKB/IKBKG.
- TLR7 activates MYD88.
- MYD88 activates IRAK4.
- IRAK4 activates IKBKA/IKBKB and IKBKA.
- IKBKA is linked to IRF7 (relation type not given).
- IRF7 induces expression of IFNA and IFNB.
- IKBKA/IKBKB phosphorylates NFKBIB/NFKBIA.
- TLR3 activates TRIF.
- PB2 inhibits MAVS.
- PB1F2 inhibits MAVS.
- PB1F2 binds CALCOCO2.
- CALCOCO2 inhibits TBK1.
- NS1 inhibits NFKB1/RELA and IRF3.
- IFNA activates IFNAR1/IFNAR2.
- IFNAR1/IFNAR2 binds JAK1/TYK2.
- JAK1/TYK2 activates STAT1/STAT2 by phosphorylation.
- STAT1/STAT2 binds IRF9.
- IRF9 induces expression of MX, OAS, ADAR and PML.
- IFNB activates IFNAR1/IFNAR2.
- IFNG activates IFNGR1/IFNGR2.
- IFNGR1/IFNGR2 binds JAK1/JAK2.
- JAK1/JAK2 activates STAT1 by phosphorylation.
- NS1 indirectly activates SOCS3.
- SOCS3 inhibits STAT1/STAT2.
- TNFSF10 activates TNFRSF10A_B.
- TNFRSF10A_B activates the complex of FADD + TRADD.
- The complex of FADD + TRADD activates CASP8.
- CASP8 activates BID and CASP3.
- BID activates BAX and BAK.
- BAK activates CYC.
- CYC activates CASP9.
- CASP9 activates CASP3.
- BAX activates CYC.
- NS1 indirectly inhibits the complex of NLRP3 + PYCARD + CASP1.
- NS1 activates PIK3R1_2_3/PIK3CA_B_D.
- PIK3R1_2_3/PIK3CA_B_D activates Phosphatidylinositol-3,4,5-trisphosphate.
- Phosphatidylinositol-3,4,5-trisphosphate activates AKT.
- CASP1 indirectly activates IL1B, IL18 and IL33.
- CIITA induces expression of MHC2.
- M2 inhibits CCND3.
- TNFSF6 activates TNFRSF6.
- TNFRSF6 activates the complex of FADD + TRADD.
- RSAD2 inhibits FDPS.
- PB1F2 binds VDAC1 and SLC25A4S.
- APAF1 activates CASP9.
- NS1 inhibits the complex of CPSF4 + PABPN1.
- HA indirectly activates PRKCA.
- HA binds M1.
- M1 binds NEP.
- PRKCA indirectly activates RAF1.
- RAF1 activates MAP2K1/MAP2K2 by phosphorylation.
- MAP2K1/MAP2K2 activates ERK by phosphorylation.
- NS1 inhibits the complex of NXF + NXT1_2 + RAE1 + HNRNPUL1.
- NA binds M1.
- M2 binds M1.
- ACTB_G1 binds NP.
- NP binds XPO1 and the complex of M1 + NEP.

## Orthologs on the map
- farnesyl diphosphate synthase (FDPS, K00787) [EC 2.5.1.1, 2.5.1.10]: human FDPS; budding yeast ERG20
- phosphatidylinositol-4,5-bisphosphate 3-kinase catalytic subunit alpha/beta/delta (PIK3CA_B_D, K00922) [EC 2.7.1.153]: human PIK3CA, PIK3CB, PIK3CD, PIK3CG
- ribonuclease L (RNASEL, K01165): human RNASEL
- trypsin (PRSS1_2_3, K01312) [EC 3.4.21.4]: human PRSS1, PRSS2, PRSS3
- plasminogen (PLG, K01315) [EC 3.4.21.7]: human PLG
- tryptase (K01340) [EC 3.4.21.59]: human TPSD1, TPSB2, TPSAB1
- caspase 1 (CASP1, K01370) [EC 3.4.22.36]: human CASP1
- apoptotic protease-activating factor (APAF1, K02084): human APAF1
- cyclin-dependent kinase 4 (CDK4, K02089) [EC 2.7.11.22]: human CDK4
- cyclin-dependent kinase 6 (CDK6, K02091) [EC 2.7.11.22]: human CDK6
- apoptosis regulator BAX (BAX, K02159): human BAX
- caspase 3 (CASP3, K02187) [EC 3.4.22.56]: human CASP3
- FAS-associated death domain protein (FADD, K02373): human FADD
- nuclear factor NF-kappa-B p105 subunit (NFKB1, K02580): human NFKB1
- NF-kappa-B inhibitor beta (NFKBIB, K02581): human NFKBIB
- phosphoinositide-3-kinase regulatory subunit alpha/beta/delta (PIK3R1_2_3, K02649): human P3R3URF-PIK3R3, PIK3R5, PIK3R1, PIK3R2, PIK3R3
- classical protein kinase C alpha type (PRKCA, K02677) [EC 2.7.11.13]: human PRKCA, PRKCB, PRKCG; budding yeast PKC1
- tumor necrosis factor superfamily, member 2 (TNF, TNFA, K03156): human TNF
- tumor necrosis factor receptor superfamily member 1A (TNFRSF1A, TNFR1, K03158): human TNFRSF1A
- tumor necrosis factor receptor type 1-associated DEATH domain protein (TRADD, K03171): human TRADD
- TNF receptor-associated factor 3 (TRAF3, K03174): human TRAF3
- translation initiation factor 2 subunit 1 (EIF2S1, K03237): human EIF2S1; budding yeast SUI2
- RAF proto-oncogene serine/threonine-protein kinase (RAF1, K04366) [EC 2.7.11.1]: human RAF1
- mitogen-activated protein kinase kinase 1 (MAP2K1, MEK1, K04368) [EC 2.7.12.2]: human MAP2K1
- mitogen-activated protein kinase kinase 2 (MAP2K2, MEK2, K04369) [EC 2.7.12.2]: human MAP2K2
- mitogen-activated protein kinase 1/3 (ERK, MAPK1_3, K04371) [EC 2.7.11.24]: human MAPK1, MAPK3; budding yeast FUS3, KSS1
- interleukin 1 alpha (IL1A, K04383): human IL1A
- tumor necrosis factor ligand superfamily member 6 (TNFSF6, FASL, K04389): human FASLG
- tumor necrosis factor receptor superfamily member 6 (TNFRSF6, FAS, K04390): human FAS
- caspase 8 (CASP8, K04398) [EC 3.4.22.61]: human CASP8
- caspase 9 (CASP9, K04399) [EC 3.4.22.62]: human CASP9
- Janus kinase 2 (JAK2, K04447) [EC 2.7.10.2]: human JAK2
- RAC serine/threonine-protein kinase (AKT, K04456) [EC 2.7.11.1]: human AKT3, AKT1, AKT2
- inhibitor of nuclear factor kappa-B kinase subunit alpha (IKBKA, IKKA, K04467) [EC 2.7.11.10]: human CHUK
- E1A/CREB-binding protein (EP300, CREBBP, K04498) [EC 2.3.1.48]: human CREBBP, EP300
- interleukin 1 beta (IL1B, K04519): human IL1B
- interferon gamma (IFNG, K04687): human IFNG
- interferon regulatory factor 9 (IRF9, ISGF3G, K04693): human IRF9
- suppressor of cytokine signaling 3 (SOCS3, CIS3, K04696): human SOCS3
- tumor necrosis factor ligand superfamily member 10 (TNFSF10, TRAIL, K04721): human TNFSF10
- tumor necrosis factor receptor superfamily member 10A/B (TNFRSF10A_B, TRAILR1_2, K04722): human TNFRSF10D, TNFRSF10C, TNFRSF10B, TNFRSF10A
- BH3 interacting domain death agonist (BID, K04726): human BID
- myeloid differentiation primary response protein MyD88 (MYD88, K04729): human MYD88
- interleukin-1 receptor-associated kinase 4 (IRAK4, K04733) [EC 2.7.11.1]: human IRAK4
- NF-kappa-B inhibitor alpha (NFKBIA, K04734): human NFKBIA
- transcription factor p65 (RELA, K04735): human RELA
- interferon receptor 1 (IFNAR1, K05130): human IFNAR1
- interferon receptor 2 (IFNAR2, K05131): human IFNAR2
- interferon gamma receptor 1 (IFNGR1, CD119, K05132): human IFNGR1
- interferon gamma receptor 2 (IFNGR2, K05133): human IFNGR2
- toll-like receptor 3 (TLR3, CD283, K05401): human TLR3
- toll-like receptor 7 (TLR7, K05404): human TLR7
- interleukin 6 (IL6, K05405): human IL6
- interleukin 12A (IL12A, K05406): human IL12A
- TANK-binding kinase 1 (TBK1, K05410) [EC 2.7.11.10]: human TBK1
- interferon regulatory factor 3 (IRF3, K05411): human IRF3
- interferon alpha (IFNA, K05414): human IFNA1, IFNA2, IFNA4, IFNA5, IFNA6, IFNA7, IFNA8, IFNA10, IFNA13, IFNA14, IFNA16, IFNA17, IFNA21
- interferon beta (IFNB, K05415): human IFNB1
- interleukin 12B (IL12B, K05425): human IL12B
- interleukin 18 (IL18, IL1F4, K05482): human IL18
- actin beta/gamma 1 (ACTB_G1, K05692): human ACTB, ACTG1
- toll-like receptor adapter molecule 1 (TRIF, K05842): human TICAM1
- voltage-dependent anion channel protein 1 (VDAC1, K05862): human VDAC1
- solute carrier family 25 (mitochondrial adenine nucleotide translocator), member 4/5/6/31 (SLC25A4S, ANT, K05863): human SLC25A4, SLC25A5, SLC25A6, SLC25A31; budding yeast PET9, AAC3, AAC1
- intercellular adhesion molecule 1 (ICAM1, CD54, K06490): human ICAM1
- MHC class II antigen (MHC2, K06752): human 100507709, 100507714, 100509457, 101060835, HLA-DMA, HLA-DMB, HLA-DOA, HLA-DOB, HLA-DPA1, HLA-DPB1, HLA-DQA1, HLA-DQA2, HLA-DQB1, HLA-DQB2, HLA-DRA, HLA-DRB1, HLA-DRB3, HLA-DRB4, HLA-DRB5
- inhibitor of nuclear factor kappa-B kinase subunit beta (IKBKB, IKKB, K07209) [EC 2.7.11.10]: human IKBKB
- inhibitor of nuclear factor kappa-B kinase subunit gamma (IKBKG, IKKG, K07210): human IKBKG
- inhibitor of nuclear factor kappa-B kinase subunit epsilon (IKBKE, IKKE, K07211) [EC 2.7.11.10]: human IKBKE
- Ras-related protein Rab-11A (RAB11A, K07904): human RAB11A
- Ras-related protein Rab-11B (RAB11B, K07905): human RAB11B; budding yeast YPT31, YPT32
- MHC class II transactivator (CIITA, K08060) [EC 2.7.11.1]: human CIITA
- cytochrome c (CYC, K08738): human CYCS; budding yeast CYC7, CYC1
- interferon regulatory factor 7 (IRF7, K09447): human IRF7
- DnaJ homolog subfamily B member 1 (DNAJB1, K09507): human DNAJB1
- DnaJ homolog subfamily C member 3 (DNAJC3, K09523): human DNAJC3; budding yeast JEM1
- transmembrane protease serine 2 (TMPRSS2, K09633) [EC 3.4.21.122]: human TMPRSS2
- transmembrane protease serine 4 (TMPRSS4, K09635) [EC 3.4.21.-]: human TMPRSS4
- transmembrane protease serine 11D (TMPRSS11D, K09641) [EC 3.4.21.-]: human TMPRSS11D
- interleukin 8 (IL8, CXCL8, K10030): human CXCL8
- E3 SUMO-protein ligase PML (PML, TRIM19, K10054) [EC 2.3.2.-]: human PML
- G1/S-specific cyclin-D3 (CCND3, K10152): human CCND3
- toll-like receptor 4 (TLR4, CD284, K10160): human TLR4
- tripartite motif-containing protein 25 (TRIM25, EFP, K10652) [EC 2.3.2.27]: human TRIM25
- Janus kinase 1 (JAK1, K11217) [EC 2.7.10.2]: human JAK1
- non-receptor tyrosine-protein kinase TYK2 (TYK2, K11219) [EC 2.7.10.2]: human TYK2
- signal transducer and activator of transcription 1 (STAT1, K11220): human STAT1
- signal transducer and activator of transcription 2 (STAT2, K11221): human STAT2
- C-C motif chemokine 5 (CCL5, K12499): human CCL5
- ATP-dependent RNA helicase DDX58 (RIGI, DDX58, K12646) [EC 5.6.2.6]: human RIGI
- interferon-induced helicase C domain-containing protein 1 (IFIH1, MDA5, K12647) [EC 5.6.2.6]: human IFIH1
- mitochondrial antiviral-signaling protein (MAVS, IPS1, K12648): human MAVS
- NLR family member X1 (NLRX1, K12653): human NLRX1
- C-X-C motif chemokine 10 (CXCL10, IP10, K12671): human CXCL10
- apoptosis-associated speck-like protein containing a CARD (PYCARD, ASC, K12799): human PYCARD
- NACHT, LRR and PYD domains-containing protein 3 (NLRP3, PYPAF1, K12800): human NLRP3
- interleukin 33 (IL33, K12967): human IL33
- double-stranded RNA-specific adenosine deaminase (ADAR, ADAR1, K12968) [EC 3.5.4.37]: human ADAR
- Bcl-2 homologous antagonist/killer (BAK, BAK1, K14021): human BAK1
- 2'-5'-oligoadenylate synthetase (OAS, K14216) [EC 2.7.7.84]: human OAS1, OAS2, OAS3
- nuclear RNA export factor (NXF, TAP, K14284): human NXF1, NXF5, NXF3, NXF2, NXF2B; budding yeast MEX67
- NTF2-related export protein 1/2 (NXT1_2, P15, K14285): human NXT1, NXT2
- exportin-1 (XPO1, CRM1, K14290): human XPO1; budding yeast CRM1
- nuclear pore complex protein Nup98-Nup96 (NUP98, ADAR2, K14297): human NUP98; budding yeast NUP100, NUP116
- mRNA export factor (RAE1, GLE2, K14298): human RAE1; budding yeast GLE2
- polyadenylate-binding protein 2 (PABPN1, PABP2, K14396): human BCL2L2-PABPN1, PABPN1L, PABPN1; budding yeast SGN1
- cleavage and polyadenylation specificity factor subunit 4 (CPSF4, YTH1, K14404): human CPSF4, CPSF4L; budding yeast YTH1
- C-C motif chemokine 2 (CCL2, MCP1, K14624): human CCL2
- interferon-induced GTP-binding protein Mx (MX, K14754): human MX1, MX2
- importin subunit alpha-6/7 (KPNA5_6, K15042): human KPNA6, KPNA5; budding yeast SRP1
- importin subunit alpha-1/8 (KPNA2_7, K15043): human KPNA2, KPNA7
- radical S-adenosyl methionine domain-containing protein 2 (RSAD2, K15045): human RSAD2
- heterogeneous nuclear ribonucleoprotein U-like protein 1 (HNRNPUL1, K15047): human HNRNPUL1
- eukaryotic translation initiation factor 2-alpha kinase 2 (EIF2AK2, K16195) [EC 2.7.11.1]: human EIF2AK2
- Influenza A virus hemagglutinin (HA, K19251)
- Influenza virus polymerase basic protein 2 (PB2, K19388)
- Influenza virus RNA-directed RNA polymerase catalytic subunit (PB1, K19389) [EC 2.7.7.48]
- Influenza virus polymerase acidic protein (PA, K19390)
- Influenza virus nucleoprotein (NP, K19391)
- Influenza A/B virus neuraminidase (NA, K19392) [EC 3.2.1.18]
- Influenza A/B virus matrix protein 1 (M1, K19393)
- Influenza A virus matrix protein 2 (M2, K19394)
- Influenza A virus nuclear export protein (NEP, NS2, K19395)
- Influenza A virus non-structural protein 1 (NS1, K19396)
- Influenza A virus protein PB1-F2 (PB1F2, K19397)
- classical protein kinase C beta type (PRKCB, K19662) [EC 2.7.11.13]: human PRKCB
- calcium-binding and coiled-coil domain-containing protein 2 (CALCOCO2, NDP52, K21348): human CALCOCO2
- importin subunit alpha-5 (KPNA1, K23940): human KPNA1

## Compounds
- Hydrogen peroxide (C00027)
- H+ (C00080)
- Phosphatidylinositol-3,4,5-trisphosphate (C05981)

## Network elements (human)
- IAV NS1 to oligoadenylate synthetase (OAS)/RNase L pathway (N00724)
- IAV NS1 to PKR-eIF2alpha signaling pathway (N00725)
- IAV NP to PKR-eIF2alpha signaling pathway (N00726)
- IAV NS1 to RIG-I-like receptor signaling pathway (N00727)
- IAV NS1 to RIG-I-like receptor signaling pathway (N00728)
- IAV NS1 to RIG-I-like receptor signaling pathway (N00729)
- IAV NS1 to RIG-I-like receptor signaling pathway (N00730)
- IAV PB1-F2/PB2 to RIG-I-like receptor signaling pathway (N00732)
- IAV PB1-F2/PB2 to RIG-I-like receptor signaling pathway (N00734)
- IAV NS1 to PI3K signaling pathway (N00736)
- IAV NS1 to IFN signaling pathway (N00738)
- IAV M2 to cell cycle G1/S (N00741)
- IAV NS1 to NLRP3 inflammasome signaling pathway (N00743)
- IAV HA to ERK signaling pathway (N00744)
- IAV PB1-F2 to intrinsic apoptotic pathway (N00745)
- IAV NS1 to nuclear export of mRNA (N00746)

## Diseases
- Influenza (H00398)
- Avian influenza (H00399)

## Related pathways
- Terpenoid backbone biosynthesis (map00900)
- Nucleocytoplasmic transport (map03013)
- mRNA surveillance pathway (map03015)
- MAPK signaling pathway (map04010)
- Cell cycle (map04110)
- Endocytosis (map04144)
- Apoptosis (map04210)
- Toll-like receptor signaling pathway (map04620)
- NOD-like receptor signaling pathway (map04621)
- RIG-I-like receptor signaling pathway (map04622)
- JAK-STAT signaling pathway (map04630)
- Viral myocarditis (map05416)

## References
- Edinger TO et al. Entry of influenza A virus: host factors and antiviral targets. J Gen Virol 95:263-77 (2014) doi:10.1099/vir.0.059477-0
- Kido H et al. Host envelope glycoprotein processing proteases are indispensable for entry into human cells by seasonal and highly pathogenic avian influenza viruses. J Mol Genet Med 3:167-75 (2008)
- Ramakrishnan B et al. A Structural and Mathematical Modeling Analysis of the Likelihood of Antibody-Dependent Enhancement in Influenza. Trends Microbiol 24:933-943 (2016) doi:10.1016/j.tim.2016.09.003
- Thanh TT et al. Human H5N1 influenza: current insight into pathogenesis. Int J Biochem Cell Biol 40:2671-4 (2008) doi:10.1016/j.biocel.2008.05.019
- Michael P et al. Influenza A induced cellular signal transduction pathways. J Thorac Dis 5 Suppl 2:S132-41 (2013) doi:10.3978/j.issn.2072-1439.2013.07.42
- Hale BG et al. Innate immune evasion strategies of influenza viruses. Future Microbiol 5:23-41 (2010) doi:10.2217/fmb.09.108
- Sharma K et al. Influenza A virus nucleoprotein exploits Hsp40 to inhibit PKR activation. PLoS One 6:e20215 (2011) doi:10.1371/journal.pone.0020215
- Ehrhardt C et al. Interplay between influenza A virus and the innate immune signaling. Microbes Infect 12:81-7 (2010) doi:10.1016/j.micinf.2009.09.007
- van de Sandt CE et al. Evasion of influenza A viruses from innate and adaptive immune responses. Viruses 4:1438-76 (2012) doi:10.3390/v4091438
- Long JS et al. Host and viral determinants of influenza A virus species specificity. Nat Rev Microbiol 17:67-81 (2019) doi:10.1038/s41579-018-0115-z
- Chen X et al. Host Immune Response to Influenza A Virus Infection. Front Immunol 9:320 (2018) doi:10.3389/fimmu.2018.00320
- Lu X et al. The PI3K/Akt pathway inhibits influenza A virus-induced Bax-mediated apoptosis by negatively regulating the JNK pathway via ASK1. J Gen Virol 91:1439-49 (2010) doi:10.1099/vir.0.018465-0
- Ichinohe T et al. Innate sensors of influenza virus: clues to developing better intranasal vaccines. Expert Rev Vaccines 7:1435-45 (2008) doi:10.1586/14760584.7.9.1435
- Le Sage V et al. Adapting the Stress Response: Viral Subversion of the mTOR Signaling Pathway. Viruses 8:152 (2016) doi:10.3390/v8060152
- Fan Y et al. Breaking Bad: How Viruses Subvert the Cell Cycle. Front Cell Infect Microbiol 8:396 (2018) doi:10.3389/fcimb.2018.00396
- Varga ZT and Palese P. The influenza A virus protein PB1-F2: killing two birds with one stone? Virulence 2:542-6 (2011) doi:10.4161/viru.2.6.17812
- Atkin-Smith GK et al. The induction and consequences of Influenza A virus-induced cell death. Cell Death Dis 9:1002 (2018) doi:10.1038/s41419-018-1035-6
- Nogales A et al. Modulation of Innate Immune Responses by the Influenza A NS1 and PA-X Proteins. Viruses 10:708 (2018) doi:10.3390/v10120708
- Dai X et al. Host cellular signaling induced by influenza virus. Sci China Life Sci 54:68-74 (2011) doi:10.1007/s11427-010-4116-z
- Li J et al. Nucleocytoplasmic shuttling of influenza A virus proteins. Viruses 7:2668-82 (2015) doi:10.3390/v7052668
- Dou D et al. Influenza A Virus Cell Entry, Replication, Virion Assembly and Movement. Front Immunol 9:1581 (2018) doi:10.3389/fimmu.2018.01581
- Paterson D and Fodor E. Emerging roles for the influenza A virus nuclear export protein (NEP). PLoS Pathog 8:e1003019 (2012) doi:10.1371/journal.ppat.1003019
- PubMed ids linked to this entry: 18588994, 18980544, 19565019, 19782761, 20020828, 20130137, 21253874, 21698289, 21971186, 23170167, 23236273, 23977434, 24225499, 26008706, 27231932, 27751627, 29556226, 30079062, 30254192, 30487536, 30510918, 30545063
